SAH_riboswitch regulon
Pseudomonas mendocina ymp, RegPrecise 3

Biological process: Methionine metabolism
Effector: S-adenosylhomocysteine
Regulator family: RF01057
Regulog: SAH_riboswitch - Pseudomonadaceae
Regulator type: RNA regulatory element
Size: 2 genes in 1 operons
Method: comparative genomics reconstruction; positions are relative to the first gene's start codon

Regulated operons:
Operon ahcY-metF
  Element: CCCGTCCGAGGGGCG... at -115 (score 57.3)
  ahcY (Pmen_0449): Adenosylhomocysteinase (EC 3.3.1.1)
  metF (Pmen_0448): 5,10-methylenetetrahydrofolate reductase (EC 1.5.1.20)
